# Biosynthesis of Sphingomyelin

LIPID MAPS lipid pathway, Mus musculus gene symbols.

Start: 3-ketosphinganine [3-dehydrosphinganine] (C18H37NO2), LMSP01020002, formed by Sptlc1, Sptlc2
1. 3-ketosphinganine => Sphinganine (C18H39NO2), LMSP01020001; enzyme: Fvt1
2. Sphinganine => Dihydroceramide [N-acyl-sphinganine], LMSP02020000; enzyme: Lass1, Lass2, Lass3, Lass4, Lass5, Lass6
3. Dihydroceramide => Ceramide [N-acyl-sphing-4-enine], LMSP02010000; enzyme: Degs1, Degs2
4. Ceramide => Sphingomyelin [N-acyl-sphing-4-enine-1-phosphocholine], LMSP03010000; enzyme: Sgms1, Sgms2